USP28: pathway-derived functional interactions
Reactome functional interaction network. Organism: Homo sapiens.

USP28 is functionally linked, without direction, to [same complex] CLSPN, MYC.